MNXR133748: tyrosinase

Reaction: O2 (MNXM735438) + Dopaxanthin (MNXM737501) = Dopaxanthinquinone (MNXM737505) + 2 H2O (WATER)
Not balanced or not checked.
Compounds:
- O2 (MNXM735438; chebi:15379), O2, charge 0, SMILES O=O
- Dopaxanthin (MNXM737501; chebi:4700), C18H18N2O8, charge 0, SMILES O=C(O)C1=C/C(=C/C=N\[C@@H](CC2=CC(O)=C(O)C=C2)C(=O)O)C[C@@H](C(=O)O)N1
- Dopaxanthinquinone (MNXM737505; sabiorkM:22831), C18H16N2O8, charge 0, SMILES O=C(O)C1=N[C@H](C(=O)O)CC(/C=C/N[C@@H](CC2=CC(=O)C(=O)C=C2)C(=O)O)=C1
- H2O (WATER; mnx:WATER), H2O, charge 0, SMILES [H]O[H]
EC numbers: 1.14.18.1 (tyrosinase)

The same reaction in each source database:
- SABIO-RK 8187: O2 + Dopaxanthin = 2 H2O + Dopaxanthinquinone
